Organisms with evidence: Arabidopsis thaliana
Source: PlantCyc 17.0

Reactions in order:
1. β-carotene + dioxygen + 2 reduced ferredoxin [iron-sulfur] cluster + 2 H+ => β-cryptoxanthin + H2O + 2 oxidized ferredoxin [iron-sulfur] cluster (EC 1.14.99.-)
   enzyme: /β-carotene 3-hydroxylase [Haematococcus lacustris], encoded by CRTZ; inhibited by ellipticine; evidence: PMID 10524195, 11445069. Note: An E. coli transformant being able to produce β-carotene due to hosting carotenoid genes from the gram-negative bacteria Erwinia uredovora was utilized as an expression system for cDNA's isolated from cysts of Haematococcus pluvialis. A cDNA (CRTZ) was identified from a Haematococcus cyst cDNA library utilizing the β-carotene hydroxylase from Arabidopsis thaliana as screen probe. CRTZ was cloned and expressed in the genetic engineered E. coli strain and shown to encode a β-carotene 3,3'-hydroxylase catalyzing the symmetric hydroxylation of the 3- and 3'-positions of the β-ionone rings of canthaxanthin and adonirubin yielding adonirubin and 3S,3'S-astaxanthin, respectively. In addition, the CRTZ encoded β-carotene hydroxylase was able to accept all-trans-β-carotene forming β-cryptoxanthin and after further hydroxylation at the 3'-position zeaxanthin. The expression of CRTZ which occurs only in stress-induced cyst cells of Haematococcus pluvialis supports the view that the bifunctional β-carotene 3,3'-hydroxylase is involved in the making of 3S,3'S-astaxanthin. The exact mechanism of the reactions have not yet been fully elucidated but the requirement of oxygen, reduction equivalents and the complete abolishment of 3S,3'S-astaxanthin production when a cytochrome P450 specific inhibitor was used and only canthaxanthin accumulated strongly indicates the involvement of a cytochrome P450 dependent hydroxylase.
   enzyme: β carotene hydroxylase [Chlamydomonas reinhardtii], encoded by CHYB (CHLREDRAFT_164400); evidence: PMID 17932292, 15849308. Note: β carotene hydroxylase MapMan: 16.1.4 secondary metabolism.isoprenoids.carotenoids
   enzyme: β-ring hydroxylase [Arabidopsis thaliana], encoded by β-OHase 2 (AT5G52570); evidence: PMID 12782726, 11587509. Note: A second Arabidopsis thaliana β-hydroxylase shares 70% identity with the β-zeacarotene hydroxylase [multifunctional] previously identified. The gene was isolated and expressed in recombinant E. coli strains engineered to accumulate β- or ε-carotenes: in a β-carotene-accumulating background, the β-hydroxylase 2 cDNA produced 90% zeaxanthin and 6% of β-cryptoxanthin intermediate; in an ε-carotene-accumulating background (δ-carotene), the cDNA produced only small amounts (<6%) of the hydroxylated product: ε,ψ-carotene-3-ol. The enzyme was not tested for its ability to hydroxylase α-carotene, but it is hypothesized that it can perform this activity. Moreover, mutants deficient in the production of this enzyme were isolated and shown to be defective in the production of β-ring hydroxylated carotenoids. The mere depletion of one gene does not suffice to abolish the activity as a degree of genetic redundancy was observed for this activity.
   enzyme: β-ring hydroxylase [Arabidopsis thaliana], gene not recorded; located in plastid; evidence: PMID 12782726, 8798688. Note: A cDNA encoding the β-carotene hydroxylase was isolated from Arabidopsis thaliana and its function verified by functional complementation in E. coli. The enzyme specifically acted on the β-ring of the carotenoids forming β-cryptoxanthin and subsequently zeaxanthin from β-carotene. The enzyme was also shown to catalyze the hydroxylation of the monocyclic β-zeacarotene. In an ε-carotene-accumulating background (δ-carotene), the cDNA produced only small amounts of the hydroxylated product: ε,ψ-carotene-3-ol. The enzyme was not tested for its ability to hydroxylase α-carotene, but it is hypothesized that it can perform this activity. It has been suggested that the protein might form a homodimer. Moreover, mutants deficient in the production of this enzyme were isolated and shown to be defective in the production of β-ring hydroxylated carotenoids. The mere depletion of one gene does not suffice to abolish the activity as a degree of genetic redundancy was observed for this activity.
2. β-cryptoxanthin + dioxygen + 2 reduced ferredoxin [iron-sulfur] cluster + 2 H+ => zeaxanthin + H2O + 2 oxidized ferredoxin [iron-sulfur] cluster (EC 1.14.99.-)
   enzyme: β-cryptoxanthin 3'-hydroxylase [Haematococcus lacustris], encoded by CRTZ; inhibited by ellipticine; evidence: PMID 10524195, 11445069. Note: An E. coli transformant being able to produce β-carotene due to hosting carotenoid genes from the gram-negative bacteria Erwinia uredovora was utilized as an expression system for cDNA's isolated from cysts of Haematococcus pluvialis. A cDNA (CRTZ) was identified from a Haematococcus cyst cDNA library utilizing the β-carotene hydroxylase from Arabidopsis thaliana as screen probe. CRTZ was cloned and expressed in the genetic engineered E. coli strain and shown to encode a β-carotene 3,3'-hydroxylase catalyzing the symmetric hydroxylation of the 3- and 3'-positions of the β-ionone rings of canthaxanthin and adonirubin yielding adonirubin and 3S,3'S-astaxanthin, respectively. In addition, the CRTZ encoded β-carotene hydroxylase was able to accept all-trans-β-carotene forming β-cryptoxanthin and after further hydroxylation at the 3'-position zeaxanthin. The expression of CRTZ which occurs only in stress-induced cyst cells of Haematococcus pluvialis supports the view that the bifunctional β-carotene 3,3'-hydroxylase is involved in the making of 3S,3'S-astaxanthin. The exact mechanism of the reactions have not yet been fully elucidated but the requirement of oxygen, reduction equivalents and the complete abolishment of 3S,3'S-astaxanthin production when a cytochrome P450 specific inhibitor was used and only canthaxanthin accumulated strongly indicates the involvement of a cytochrome P450 dependent hydroxylase.
   enzyme: β carotene hydroxylase [Chlamydomonas reinhardtii], encoded by CHYB (CHLREDRAFT_164400); evidence: PMID 17932292, 15849308. Note: β carotene hydroxylase MapMan: 16.1.4 secondary metabolism.isoprenoids.carotenoids
   enzyme: β-ring hydroxylase [Arabidopsis thaliana], encoded by β-OHase 2 (AT5G52570); evidence: PMID 12782726, 11587509. Note: A second Arabidopsis thaliana β-hydroxylase shares 70% identity with the β-zeacarotene hydroxylase [multifunctional] previously identified. The gene was isolated and expressed in recombinant E. coli strains engineered to accumulate β- or ε-carotenes: in a β-carotene-accumulating background, the β-hydroxylase 2 cDNA produced 90% zeaxanthin and 6% of β-cryptoxanthin intermediate; in an ε-carotene-accumulating background (δ-carotene), the cDNA produced only small amounts (<6%) of the hydroxylated product: ε,ψ-carotene-3-ol. The enzyme was not tested for its ability to hydroxylase α-carotene, but it is hypothesized that it can perform this activity. Moreover, mutants deficient in the production of this enzyme were isolated and shown to be defective in the production of β-ring hydroxylated carotenoids. The mere depletion of one gene does not suffice to abolish the activity as a degree of genetic redundancy was observed for this activity.
   enzyme: β-ring hydroxylase [Arabidopsis thaliana], gene not recorded; located in plastid; evidence: PMID 12782726, 8798688. Note: A cDNA encoding the β-carotene hydroxylase was isolated from Arabidopsis thaliana and its function verified by functional complementation in E. coli. The enzyme specifically acted on the β-ring of the carotenoids forming β-cryptoxanthin and subsequently zeaxanthin from β-carotene. The enzyme was also shown to catalyze the hydroxylation of the monocyclic β-zeacarotene. In an ε-carotene-accumulating background (δ-carotene), the cDNA produced only small amounts of the hydroxylated product: ε,ψ-carotene-3-ol. The enzyme was not tested for its ability to hydroxylase α-carotene, but it is hypothesized that it can perform this activity. It has been suggested that the protein might form a homodimer. Moreover, mutants deficient in the production of this enzyme were isolated and shown to be defective in the production of β-ring hydroxylated carotenoids. The mere depletion of one gene does not suffice to abolish the activity as a degree of genetic redundancy was observed for this activity.

Genes (3): CRTZ, CHYB, β-OHase 2

This is the pathway zeaxanthin biosynthesis

Identifier: PWY-5944
Pathway class: C40 Carotenoid Biosynthesis
Part of: superpathway of carotenoid biosynthesis in plants
Linked pathways: zeaxanthin -> crocetin biosynthesis; β-carotene -> β-carotene biosynthesis
References: PMID 11587509, 12782726, 15012246, 10205893

Summary:
General information: Carotenoids with cyclic ends are integral constituents of plants, algae and cyanobacteria photosynthetic reaction centers. Animals, including humans, cannot synthesize carotenoids, although they are an essential source of retinoids and vitamin A. These isoprenoids pigments are lipid-soluble and are involved in a variety of functions including: protection against photooxidative stress through energy-dissipation of excess light absorbed by the antenna pigments; light-harvest for photosynthesis; the prominent lutein, as well as zeaxanthin, are involved in the reduction of cataract and macular degeneration; others are exploited as coloring agents in flowers and fruits to attract pollinators (and in industry as food colorant) and agents of seed dispersal; finally they are precursors for the plant growth hormone abscisic acid and vitamin A (for a succinct review of the applications of carotenoids, see [PMID 15012246]). Carotenoids are C40 isoprenoids which consist of eight isoprene units and can be divided in two major groups: carotene and xanthophylls. Carotenes are linear or cyclized hydrocarbons such as lycopene, α-carotene and β-carotene. Xanthophylls are oxygenated derivatives (epoxy, keto or hydroxyl groups) of carotenes; for example: lutein, zeaxanthin. The carotenoid composition varies from species to species; the concentration and composition of xanthophylls are affected by light intensity and the accumulation of specific carotenoids in fruit and flower chromoplasts is a highly, developmentally regulated process [PMID 12232210, 8485401]. Important carotenoids variations are observed during fruit ripening (for review, see [PMID 10205893]). Higher plant chloroplasts typically accumulate lutein, β-carotene, violaxanthin and neoxanthin in the thylakoid membrane-bound photosystems [PMID 1885603]. β-Carotene is generally found in the reaction center where it plays a critical photoprotective role by quenching triplet chlorophyll and singlet oxygen, and can undergo rapid degradation during photooxidation. Adjacent to the reaction centers, in the core complex proteins, β-carotene and lutein can be found [PMID 1885603, 8444169]. Finally, the surrounding antenna complexes contain xanthophylls (lutein, violaxanthin and neoxanthin) [PMID 1885603, 8444169]. In the chromoplasts of ripening fruits and flower petals, and in the chloroplasts of senescing leaves, the carotenoids are found in membranes or in oil bodies or other structures within the stroma. This pathway: Carotenes are oxygenated in various ways (hydroxylation, epoxydation, de-epoxidation) to form xanthophylls which comprise most of the carotenoid pigments in the thylakoid membranes. Hydroxylations play an important role in the oxygenation of carotenes and are catalyzed by hydroxylases acting specifically onto β or ε rings. It has been postulated that the regulation of ε-cyclase, possibly through control of gene expression, determines xanthophylls composition in leaves and other plant tissues, since its products (δ-carotene) is destined to the α-carotene branch [PMID 10205893]. Zeaxanthin is one of the most common carotenoid alcohols found in nature. It is the pigment that gives corn, saffron, and many other plants their characteristic color. Zeaxanthin breaks down to form picrocrocin and safranal, which are responsible for the taste and aroma of saffron.
